RHEA:10384: cyclo-acetoacetyl-L-tryptophan + dimethylallyl diphosphate = beta-cyclopiazonate + diphosphate

Left side:
- cyclo-acetoacetyl-L-tryptophan [cyclo-acetoacetyl-L-tryptophan(1−)]: CHEBI:167552; formula C15H13N2O3, charge -1; SMILES C/C([O-])=C1/C(=O)N[C@@H](Cc2c[nH]c3ccccc23)C1=O
- dimethylallyl diphosphate [prenyl diphosphate(3−)]: CHEBI:57623; formula C5H9O7P2, charge -3; SMILES CC(C)=CCOP(=O)([O-])OP(=O)([O-])[O-]
Right side:
- beta-cyclopiazonate [(3Z,5S)-3-(1-oxidoethylidene)-5-{[4-(3-methylbut-2-en-1-yl)-1H-indol-3-yl]methyl}pyrrolidine-2,4-dione(1−)]: CHEBI:58067; formula C20H21N2O3, charge -1; SMILES CC(C)=CCc1cccc2[nH]cc(C[C@@H]3NC(=O)/C(=C(/C)[O-])C3=O)c12
- diphosphate [diphosphate(3−)]: CHEBI:33019; formula HO7P2, charge -3; SMILES O=P([O-])([O-])OP(=O)([O-])O
Reaction SMILES (left to right): [H][C@@]1(C/C2=C/NC3=C2C=CC=C3)NC(=O)/C(=C(/C)[O-])C1=O.CC(C)=CCOP(=O)([O-])OP(=O)([O-])[O-]>>[H][C@@]1(C/C2=C/NC3=C2C(CC=C(C)C)=CC=C3)NC(=O)/C(=C(/C)[O-])C1=O.O=P([O-])([O-])OP(=O)([O-])O
Status: approved, chemically balanced.
Cross-references: MetaCyc RXN-15812

Enzymes curated in Swiss-Prot (1 proteins, 1 organisms):
- Aspergillus oryzae (Yellow koji mold): cpaD, Cyclo-acetoacetyl-L-tryptophan dimethylallyltransferase cpaD (F5HN73; physiological direction left-to-right; experimental; PMID:19877600)

Literature: PMID:19877600
